Organism: Homo sapiens

Regulation collected from pathway and interaction resources:
1. E2F4 (Transcription factor E2F4) regulates transcription of [this gene product] [HTRIdb, PAZAR, ReMap, DoRothEA confidence B; PMID 17531812]

Intercellular roles and location: cell surface, intracellular, transmembrane

Target: NEMP1
Identifier: O14524
Protein name: Nuclear envelope integral membrane protein 1